Curated chemical-gene interactions, Comparative Toxicogenomics Database
Organism: organism not stated

The compound results in decreased activity of protein:
- GAA (PMID 12560160)

Compound: voglibose (MeSH C102817)
